MNXR167132: ceramide phosphoethanolamine synthase

Reaction: a 1,2-diacyl-sn-glycero-3-phosphoethanolamine + an N-acylsphing-4-enine = a 1,2-diacyl-sn-glycerol + an N-acylsphing-4-enine 1-phosphoethanolamine
Not balanced or not checked.
Compounds:
- a 1,2-diacyl-sn-glycero-3-phosphoethanolamine (MNXM1108118; chebi:64612), C7H12NO8P*2, charge 0, SMILES [*]C(=O)OC[C@H](COP(=O)([O-])OCC[NH3+])OC([*])=O
- an N-acylsphing-4-enine (MNXM1364138; chebi:52639), C19H36NO3*, charge 0, SMILES [*]C(=O)N[C@@H](CO)[C@H](O)/C=C/CCCCCCCCCCCCC
- a 1,2-diacyl-sn-glycerol (MNXM1108364; chebi:17815), C5H6O5*2, charge 0, SMILES [*]C(=O)OC[C@H](CO)OC([*])=O
- an N-acylsphing-4-enine 1-phosphoethanolamine (MNXM158322; chebi:73203), C21H42N2O6P*, charge 0, SMILES [*]C(=O)N[C@@H](COP(=O)([O-])OCC[NH3+])[C@H](O)/C=C/CCCCCCCCCCCCC
EC numbers: 2.7.8.48 (ceramide phosphoethanolamine synthase)

The same reaction in each source database:
- Rhea 36079: an N-acylsphing-4-enine + a 1,2-diacyl-sn-glycero-3-phosphoethanolamine = an N-acylsphing-4-enine 1-phosphoethanolamine + a 1,2-diacyl-sn-glycerol
